NTPCR (Homo sapiens): relations recorded in HumanCyc
Pathway Commons derived these pairs by rule from the database's reactions. Any PMIDs belong to those reactions, and may not test the pair.

NTPCR catalyses a step that follows the step catalysed by CA1 [PMID 17291528]; CA10 [PMID 17291528]; CA11 [PMID 17291528]; CA13 [PMID 17291528]; CA3 [PMID 17291528]; CA4 [PMID 17291528]; CA5A [PMID 17291528]; CA5B [PMID 17291528]; CA5BP1 [PMID 17291528]; CA6 [PMID 17291528]; CA7 [PMID 17291528]; CA8 [PMID 17291528]; CA9 [PMID 17291528]; CAT [PMID 10666617, 12872997, 17291528]; NME1 [PMID 9924799, 17291528]; NME2 [PMID 9924799, 17291528]; NME2P1 [PMID 17291528]; NME3 [PMID 17291528]; NME4 [PMID 9098850, 17291528]; NME5 [PMID 17291528]; NME6 [PMID 17291528]; NME7 [PMID 17291528].
NTPCR catalyses a step that precedes the step catalysed by ATP5F1A [PMID 12110673, 17291528]; ATP5F1B [PMID 12110673, 17291528]; ATP5F1C [PMID 12110673, 17291528]; ATP5F1D [PMID 12110673, 17291528]; ATP5F1E [PMID 12110673, 17291528]; ATP5MC1 [PMID 12110673, 17291528]; ATP5MC2 [PMID 12110673, 17291528]; ATP5MC3 [PMID 12110673, 17291528]; ATP5ME [PMID 12110673, 17291528]; ATP5MF [PMID 12110673, 17291528]; ATP5MG [PMID 12110673, 17291528]; ATP5PB [PMID 12110673, 17291528]; ATP5PD [PMID 12110673, 17291528]; ATP5PF [PMID 12110673, 17291528]; ATP5PO [PMID 12110673, 17291528]; ATP6V0A1 [PMID 9572882, 9916796, 10888887, 17291528, 18157129, 18632794 and 1 more]; ATP6V0B [PMID 9572882, 9916796, 10888887, 17291528, 18157129, 18632794 and 1 more]; ATP6V0C [PMID 9572882, 9916796, 10888887, 17291528, 18157129, 18632794 and 1 more]; ATP6V0D1 [PMID 9572882, 9916796, 10888887, 17291528, 18157129, 18632794 and 1 more]; ATP6V0E1 [PMID 9572882, 9916796, 10888887, 17291528, 18157129, 18632794 and 1 more]; ATP6V1A [PMID 9572882, 9916796, 10888887, 17291528, 18157129, 18632794 and 1 more]; ATP6V1B2 [PMID 9572882, 9916796, 10888887, 17291528, 18157129, 18632794 and 1 more]; ATP6V1C1 [PMID 9572882, 9916796, 10888887, 17291528, 18157129, 18632794 and 1 more]; ATP6V1D [PMID 9572882, 9916796, 10888887, 17291528, 18157129, 18632794 and 1 more]; ATP6V1E1 [PMID 9572882, 9916796, 10888887, 17291528, 18157129, 18632794 and 1 more].
NTPCR catalyses a step that precedes the step catalysed by ATP6V1F [PMID 9572882, 9916796, 10888887, 17291528, 18157129, 18632794 and 1 more]; ATP6V1G1 [PMID 9572882, 9916796, 10888887, 17291528, 18157129, 18632794 and 1 more]; ATP6V1H [PMID 9572882, 9916796, 10888887, 17291528, 18157129, 18632794 and 1 more]; ATPAF1 [PMID 12110673, 17291528]; ATPAF2 [PMID 12110673, 17291528]; CANT1 [PMID 17291528]; CYBB [PMID 17291528]; DUOX1 [PMID 17291528]; DUOX2 [PMID 17291528]; ENTPD4 [PMID 9556635, 17291528]; ENTPD5 [PMID 17291528]; ENTPD6 [PMID 17291528]; MT-ATP6 [PMID 12110673, 17291528]; MT-ATP8 [PMID 12110673, 17291528]; MTAP [PMID 8687427, 17291528]; NME1 [PMID 9924799, 17291528]; NME2 [PMID 9924799, 17291528]; NME2P1 [PMID 17291528]; NME3 [PMID 17291528]; NME4 [PMID 9098850, 17291528]; NME5 [PMID 17291528]; NME6 [PMID 17291528]; NME7 [PMID 17291528]; NOX1 [PMID 17291528]; NOX3 [PMID 17291528].
NTPCR catalyses a step that precedes the step catalysed by NOX4 [PMID 17291528]; NOX5 [PMID 17291528]; PHKA1 [PMID 17291528]; PHKA2 [PMID 17291528]; PHKB [PMID 17291528]; PHKG1 [PMID 17291528]; PHKG2 [PMID 17291528]; PNP [PMID 114517, 412851, 12180982, 17291528]; PYGB [PMID 3346228, 17291528]; PYGL [PMID 9536091, 17291528]; PYGM [PMID 3466902, 17291528]; VPS9D1 [PMID 12110673, 17291528].
NTPCR controls consumption of GTP(4-) [PMID 17291528]; nucleoside 5'-triphoshate [PMID 17291528]; water [PMID 17291528].
NTPCR controls production of GDP(3-) [PMID 17291528]; hydrogenphosphate [PMID 17291528]; hydron [PMID 17291528]; nucleoside 5'-diphosphate(3-) [PMID 17291528].